Organism: Pyrococcus horikoshii OT3
Source: RegPrecise 3
Regulator type: Transcription factor
Regulation mode: repressor
Size: 6 genes in 3 operons
Method: comparative genomics reconstruction; positions are relative to the first gene's start codon

Regulated operons:
- thiB. Sites: AATACTTAGTTTT at -63 (score 4.9); ATAGCTTGGTTTT at -42 (score 4.3). Genes: thiB (PH1349): Thiamin ABC transporter, substrate-binding component.
- tenA1-tenA2-cytX-thiM. Sites: AAACCTCAGTTTT at -214 (score 4.6); ATAACAAGGTTAT at -61 (score 4.7). Genes: tenA1 (PH1161): Thiaminase II (EC 3.5.99.2); tenA2 (PH1160): Thiaminase II (EC 3.5.99.2); cytX (PH1159): Hydroxymethylpyrimidine transporter CytX; thiM (PH1157): Hydroxyethylthiazole kinase (EC 2.7.1.50).
- thi4. Sites: ATAACAAAGTTTT at -39 (score 5.2); AAAATGAAGTTTT at -18 (score 4.5). Genes: thi4 (PH1357): Thiazole biosynthetic enzyme Thi4.

Regulon: ThiR regulon
Biological process: Thiamine transport; Thiamine biosynthesis
Effector: Thiamine phosphate
Regulator family: [Other]
Regulator locus tag: PH0716
Regulog: ThiR - Thermococcales
